4prime-Hydroxyflavanones (cpd36452) in ModelSEED biochemistry

formula C15H3O3R9, charge 0; SMILES *c1c(*)c(*)c2c(c1*)OC(c1c(*)c(*)c(O)c(*)c1*)C(*)C2=O

Synonyms: a 4'-hydroxyflavanone

MetaCyc 4prime-Hydroxyflavanones; ChEBI 140331

Consumed in:
- S-Adenosyl-L-methionine + 4prime-Hydroxyflavanones <=> S-Adenosyl-homocysteine + H+ + 4-Methoxyflavanones (rxn43386)
- S-Adenosyl-L-methionine + 4prime-Hydroxyflavanones <=> S-Adenosyl-homocysteine + H+ + a 4'-methoxyflavanone (rxn50028)